Relations between molecules in a Homo sapiens pathway from HumanCyc.
Pathway Commons derived these pairs by rule from the database's reactions. Any PMIDs belong to those reactions, and may not test the pair.

- Each of p-hydroxymercuribenzoate, 5-aminoimidazole-4-carboxamide, manganese(2+) affects GDA [PMID 2372926, 3966794, 10075721].
- GDA catalyses a step that precedes the step catalysed by XDH [PMID 2372926, 3966794, 6094556, 8670112, 10075721, 17301077 and 2 more].
- NT5C2 catalyses a step that precedes the step catalysed by PNP [PMID 114517, 2159925, 2737800, 2848805, 6087295, 8450671 and 8 more].
- PNP catalyses a step that precedes the step catalysed by GDA [PMID 114517, 2104852, 2372926, 3029074, 3966794, 6087295 and 5 more]; XDH [PMID 114517, 2104852, 2610112, 3029074, 6094556, 6771276 and 4 more].
- guanine is consumed under control of GDA [PMID 2372926, 3966794, 10075721, 19470646].
- guanosine is consumed under control of PNP [PMID 114517, 1384322, 2104852, 3029074, 6087295, 6771276 and 1 more].
- 9H-xanthine is consumed under control of XDH [PMID 6094556, 8670112, 12637268, 17301077, 23203137].
- hydrogenphosphate is consumed under control of PNP [PMID 114517, 412851, 1384322, 2104852, 3029074, 6771276 and 1 more].
- guanosine 5'-monophosphate(2-) is consumed under control of NT5C2 [PMID 2157703, 2848805, 8450671, 10681516, 10766785, 11083867 and 2 more].
- guanine is used to produce 9H-xanthine, ammonium [PMID 10075721, 19470646].
- guanosine is used to produce alpha-D-ribose 1-phosphate(2-), guanine [PMID 2104852, 3029074, 6087295, 6771276, 9305963].
- 9H-xanthine is used to produce 7,9-dihydro-1H-purine-2,6,8(3H)-trione [PMID 1643670, 8343533, 8670112, 11246119, 12632927, 12637268 and 5 more].
- hydrogenphosphate is used to produce guanine [PMID 2104852, 3029074, 6771276]; alpha-D-ribose 1-phosphate(2-) [PMID 2104852, 3029074, 6771276, 7488099, 12849978, 19291308].
- guanosine 5'-monophosphate(2-) is used to produce guanosine [PMID 1637327, 2129526, 2157703, 2344353, 2848805, 3036115 and 9 more].
- GDA controls production of 9H-xanthine [PMID 2372926, 3966794, 10075721, 19470646]; ammonium [PMID 2372926, 3966794, 10075721, 19470646, 20023034].
- NT5C2 controls production of guanosine [PMID 2157703, 2848805, 8450671, 10681516, 10766785, 11083867 and 2 more].
- PNP controls production of guanine [PMID 114517, 2104852, 3029074, 6087295, 6771276, 9305963 and 1 more]; alpha-D-ribose 1-phosphate(2-) [PMID 114517, 412851, 2104852, 2737800, 3029074, 6087295 and 7 more].
- XDH controls production of 7,9-dihydro-1H-purine-2,6,8(3H)-trione [PMID 6094556, 8670112, 9091892, 12637268, 17301077, 19158351 and 2 more].
- guanosine reacts with hydrogenphosphate [PMID 1384322, 2104852, 3029074, 6087295, 6771276, 9305963].

Genes (4): GDA, NT5C2, PNP, XDH
Small molecules (11): 5-aminoimidazole-4-carboxamide; 7,9-dihydro-1H-purine-2,6,8(3H)-trione; 9H-xanthine; alpha-D-ribose 1-phosphate(2-); ammonium; guanine; guanosine; guanosine 5'-monophosphate(2-); hydrogenphosphate; manganese(2+); p-hydroxymercuribenzoate

Pathway: guanosine nucleotides degradation